# Cilgavimab Drug Metabolism (SMP0130199)

Organism: Homo sapiens
Category: Metabolite Pathway / Metabolic

## Compounds and other labels in the diagram
Amino acids; Protein